sanggenon O
Mus musculus, Comparative Toxicogenomics Database, MeSH C000611642

Interactions in context:
- sanggenon O inhibits the reaction [Lipopolysaccharides results in increased phosphorylation of and results in increased degradation of NFKBIA protein] (PMID 21612567)
- sanggenon O inhibits the reaction [Lipopolysaccharides results in increased expression of NOS2 protein] (PMID 21612567)

Effects on cell and tissue processes:
- sanggenon O inhibits the reaction [Lipopolysaccharides results in increased positive regulation of NF-kappaB transcription factor activity], in RAW 264.7 Cells (PMID 21612567)
- sanggenon O inhibits the reaction [[Lipopolysaccharides results in increased positive regulation of nitric oxide biosynthetic process] which results in increased abundance of Nitric Oxide], in RAW 264.7 Cells (PMID 21612567)
